# Inner membrane transport protein YeaN (yeaN, b1791, UniProt P76242)

Organism: Escherichia coli K-12 MG1655
General function: transmembrane transport

## Gene Ontology
Function: integral component of membrane; plasma membrane; transmembrane transport